Automatic matches of the figure's words to Homo sapiens gene names (unchecked): AGRP, NPY, MC4R, BDNF, POMC, PCSK1

Caption: Leptin is generated in adipose tissue and transported via the bloodstream to the hypothalamus. The binding of leptin to leptin receptors (ObRb) stimulates the expression of cocaine- and amphetamine-regulated transcript (CART) and pro-opiomelanocortin (POMC). Simultaneously the expression of neuropeptide Y (NPY) and agouti-related peptide (AgRP) is suppressed. POMC is transformed by means of proprotein convertase 1 (coded by PCSK1), partly into α-melanocyte-stimulating hormone (α-MSH), which functions as an agonist of the melanocortin-4 receptor (MC4R). The stimulation of MC4R, or the resulting activation of brain-derived neurotrophic factor (BDNF), which binds to tyrosine kinase receptor B (TrkB), leads to a saturated (anorexigenic) state. If, in contrast, little or no leptin is present, the hunger-stimulating (orexigenic) peptides NPY and AgRP are expressed. AgRP is a direct antagonist of MC4R. A large proportion of the mutations that lead to monogenic forms of obesity are found in the genes that code for the proteins of the leptinergic–melanocortinergic metabolic pathway (red boxes). For three of these genes (POMC, MC4R, and BDNF), genome-wide significant single nucleotide polymorphisms (SNPs) that contribute to polygenic forms of obesity were found in genome-wide association studies (GWAS).
Paper: Molecular Genetic Aspects of Weight Regulation. Johannes Hebebrand, et al. Dtsch Arztebl Int. 2013 May;110(19):338-344. PMC3673040, F1
Pathway figure: Leptin is generated in adipose tissue and transported via the bloodstream to the hypothalamus
